Caption: Biosynthetic pathway of melanin. DOPA, 3, 4 dihydroxyphenylalanine; DHICA, 5, 6-dihydroxyindole-2-carboxylic acid; DHI, 5,6-dihydroxyindole []
Paper: An outlook on suicide enzyme inhibition and drug design. Mina Hajizadeh, et al. 2022;19(5):1575-1592. PMC8501922, F4
Pathway figure: An outlook on suicide enzyme inhibition and drug design
